# Glycyl-tRNA synthetase beta subunit (glyS, b3559, UniProt P00961); also called Glycine--tRNA ligase beta subunit, GlyRS

Organism: Escherichia coli K-12 MG1655
EC: 6.1.1.14
Location: Cytoplasm
General function: Involved in arginine-tRNA ligase activity
Specific function: ATP + glycine + tRNA(Gly) = AMP + diphosphate + glycyl-tRNA(Gly)

## Reactions
Adenosine triphosphate + Glycine + tRNA(Gly) <=> Adenosine monophosphate + Glycyl-tRNA(Gly) + Pyrophosphate
Adenosine triphosphate + Glycine + tRNA(Gly) <=> Adenosine monophosphate + Pyrophosphate + Glycyl-tRNA(Gly)
Glycine + Adenosine triphosphate + Hydrogen ion + tRNA(gly) => Adenosine monophosphate + Pyrophosphate + Glycyl-tRNA(Gly)

## Pathways
Aminoacyl-tRNA biosynthesis (ec00970)

## Metabolites
Adenosine monophosphate; Adenosine triphosphate; Glycine; Hydrogen ion; Pyrophosphate

## Gene Ontology
Component: cell part; cytoplasm; intracellular part
Function: adenyl nucleotide binding; adenyl ribonucleotide binding; aminoacyl-tRNA ligase activity; arginine-tRNA ligase activity; ATP binding; binding; catalytic activity; glycine-tRNA ligase activity; ligase activity; ligase activity, forming aminoacyl-tRNA and related compounds; ligase activity, forming carbon-oxygen bonds; nucleoside binding; nucleotide binding; purine nucleoside binding
Process: arginyl-tRNA aminoacylation; biosynthetic process; cellular macromolecule biosynthetic process; cellular macromolecule metabolic process; glycyl-tRNA aminoacylation; macromolecule biosynthetic process; macromolecule metabolic process; metabolic process; ncRNA metabolic process; RNA metabolic process; translation; tRNA aminoacylation; tRNA aminoacylation for protein translation; tRNA metabolic process

## References
PMID 9278503, PMID 16738553, PMID 6290471, PMID 9298646, PMID 8041620, PMID 6309809